A drug

Properties:
- Formula: C20H15F3N8
- Exact mass: 424.1372
- Mol weight: 424.38

Efficacy:
- Antineoplastic, Receptor tyrosine kinase inhibitor

Targets:
- MET* [HSA_VAR:4233v4]

Class:
- Antineoplastic
- DG01918  Tyrosine kinase inhibitor
- DG01917  Receptor tyrosine kinase inhibitor

The drug described above: Vebreltinib (USAN)
KEGG drug D12053

Classification:
- Drug groups > Antineoplastic > DG01918  Tyrosine kinase inhibitor > DG01917  Receptor tyrosine kinase inhibitor
- Target-based classification of drugs > Protein kinases > Receptor tyrosine kinases (RTK) > MET family > MET* [HSA_VAR:4233v4]

Cross-references:
- CAS: 1440964-89-5
- PubChem: 497620466
